Pathway: fatty acid biosynthesis
Organism: Chlamydia felis (strain Fe/C-56) (Chlamydophila felis)

Class: Lipid metabolism

Member: Acyl carrier protein, gene acpP (CF0520), UniProt Q254J6
  Location: Cytoplasm
  Function: Carrier of the growing fatty acid chain in fatty acid biosynthesis.
  Evidence for the pathway: by sequence model
